CPXCR1 (Homo sapiens): relations recorded in Comparative Toxicogenomics Database

CPXCR1 is affected by aflatoxin B1 [PMID 27153756]; benzo[a]pyrene [PMID 27901495]; cadmium atom [PMID 35301059]; ethyl methanesulfonate [PMID 23649840]; formaldehyde [PMID 23649840]; levonorgestrel [PMID 19074003]; methyl methanesulfonate [PMID 23649840]; testosterone undecanoate [PMID 19074003]; valproic acid [PMID 29154799].